Utf1 (MGI:MGI:1276125)
Organism: Mus musculus
Type: Gene Ontology causal activity model

Other statements:
- Utf1 (located in nucleus) [direct assay: PMID 18448678]